Organism: Homo sapiens

Complexes listed under this subunit:
Collagen type XXIV trimer: [this subunit] [ComplexPortal; PMID 17876790, 14755292, 1916105]

Subunit: COL24A1